MNXR203581: reaction in the MetaNetX namespace

Reaction: FADH2 (MNXM1105762) + 2-oxobutanoate (MNXM159) + 2 H(+) (MNXM1) = FAD (MNXM1364149) + (2R)-hydroxybutanoate (MNXM31548)
Mass and charge balanced.
Compounds:
- FADH2 (MNXM1105762; chebi:58307), C27H33N9O15P2, charge -2, SMILES CC1=CC2=C(C=C1C)N(C[C@H](O)[C@H](O)[C@H](O)COP(=O)([O-])OP(=O)([O-])OC[C@H]1O[C@@H](N3C=NC4=C3N=CN=C4N)[C@H](O)[C@@H]1O)C1=C(N2)C(=O)NC(=O)N1
- 2-oxobutanoate (MNXM159; chebi:16763), C4H5O3, charge -1, SMILES CCC(=O)C(=O)[O-]
- H(+) (MNXM1; mnx:PROTON), H, charge 1, SMILES [H+]
- FAD (MNXM1364149; chebi:57692), C27H33N9O15P2, charge 0, SMILES CC1=CC2=C(C=C1C)N(C[C@H](O)[C@H](O)[C@H](O)COP(=O)(O)OP(=O)(O)OC[C@H]1O[C@@H](N3C=NC4=C3N=CN=C4N)[C@H](O)[C@@H]1O)C1=NC(=O)NC(=O)C1=N2
- (2R)-hydroxybutanoate (MNXM31548; chebi:232384), C4H7O3, charge -1, SMILES CC[C@@H](O)C(=O)[O-]

The same reaction in each source database:
- Rhea 82483: (2R)-hydroxybutanoate + FAD + H(+) = 2-oxobutanoate + FADH2
